Compound: WIN I(S)
KEGG compound C06497
Also called: WIN 52084 (S); 5-(7-(4-(4-Methyl-4,5-dihydrooxazol-2-yl)phenoxy)heptyl)-3-methylisoxazole

Properties:
- Formula: C21H28N2O3
- Exact mass: 356.21
- Mol weight: 356.4586

Cross-references:
- PubChem: 8728
- ChEBI: 10027
- NIKKAJI: J253.605F
